Lysine metabolism in Saccharomyces cerevisiae S288C
Subsystem of OptFlux repository model iTO977, a genome-scale metabolic model of Saccharomyces cerevisiae S288C. It holds 9 reactions and 6 genes.

1. 2-methylcitrate dehydratase (U49_), EC 4.2.1.79
   homocitrate_C7H10O7 <-> but-1-ene-1,2,4-tricarboxylate_C7H8O6  (mitochondrion)

2. Homoaconitase, mitochondrial (LYS4), EC 4.2.1.36
   homoisocitrate_C7H10O7 <-> but-1-ene-1,2,4-tricarboxylate_C7H8O6  (mitochondrion)
   Genes: LYS4 [YDR234W]

3. Homoisocitrate dehydrogenase, mitochondrial (LYS12), EC 1.1.1.87
   NAD(+)_C21H27N7O14P2 + homoisocitrate_C7H10O7 <-> CO2_CO2 + NADH_C21H29N7O14P2 + 2-oxoadipate_C6H8O5  (mitochondrion)
   Genes: LYS12 [YIL094C]

4. Non-enzymatic reaction (U50_)
   oxaloglutarate_C7H8O7 <-> CO2_CO2 + 2-oxoadipate_C6H8O5  (mitochondrion)

5. 2-aminoadipate transaminase (U51_), EC 2.6.1.39
   L-glutamate_C5H9NO4 + 2-oxoadipate_C6H8O5 <-> 2-oxoglutarate_C5H6O5 + L-2-aminoadipate_C6H11NO4  (cytoplasm)

6. Saccharopine dehydrogenase [NAD+, L-lysine-forming] (LYS1), EC 1.5.1.7
   NAD(+)_C21H27N7O14P2 + L-saccharopine_C11H20N2O6 <-> L-lysine_C6H14N2O2 + 2-oxoglutarate_C5H6O5 + NADH_C21H29N7O14P2  (cytoplasm)
   Genes: LYS1 [YIR034C]

7. L-aminoadipate-semialdehyde dehydrogenase (LYS2_2), EC 1.2.1.31
   NADH_C21H29N7O14P2 + ATP_C10H16N5O13P3 + L-2-aminoadipate_C6H11NO4 -> NAD(+)_C21H27N7O14P2 + diphosphate_H4O7P2 + L-2-aminoadipate 6-semialdehyde_C6H11NO3 + AMP_C10H14N5O7P  (cytoplasm)
   Genes: LYS2 [YBR115C] and LYS5 [YGL154C]

8. Saccharopine dehydrogenase [NADP+, L-glutamate-forming] (LYS9), EC 1.5.1.10
   L-glutamate_C5H9NO4 + L-2-aminoadipate 6-semialdehyde_C6H11NO3 + NADPH_C21H30N7O17P3 <-> L-saccharopine_C11H20N2O6 + NADP(+)_C21H28N7O17P3  (cytoplasm)
   Genes: LYS9 [YNR050C]

9. L-aminoadipate-semialdehyde dehydrogenase (LYS2_1), EC 1.2.1.31
   ATP_C10H16N5O13P3 + NADPH_C21H30N7O17P3 + L-2-aminoadipate_C6H11NO4 -> diphosphate_H4O7P2 + NADP(+)_C21H28N7O17P3 + L-2-aminoadipate 6-semialdehyde_C6H11NO3 + AMP_C10H14N5O7P  (cytoplasm)
   Genes: LYS2 [YBR115C] and LYS5 [YGL154C]

Genes: LYS12, LYS9, LYS4, LYS1, LYS2, LYS5